Caption: Schematic representation of the role of direct T-cell PPR signaling in the mechanism by which intermittent PTH treatment stimulates bone formation. In this schema, PPR signaling stimulates T cells to secrete Wnt10b, a Wnt ligand required to activate Wnt signaling in stromal cells and osteoblasts. In the presence of T cell-produced Wnt10b, stimulation of osteoblastic cells by PTH activates the Wnt signaling pathway. This, in turn, leads to increased commitment of mesenchymal stem cells to maturing into osteoblasts, increased osteoblast proliferation and differentiation, and decreased osteoblast apoptosis or cell death. The resultant increased bone formation is followed by an increase in bone mass. OB, osteoblast.
Paper: Silencing of parathyroid hormone (PTH) receptor 1 in T cells blunts the bone anabolic activity of PTH. Brahmchetna Bedi, et al. Proc Natl Acad Sci U S A. 2012 Mar 20;109(12):E725-E733. PMC3311391, F1
Pathway figure: Schematic representation of the role of direct T-cell PPR signaling in the mechanism by which intermittent PTH treatment stimulates bone formation
